Reaction: L-lysyl(79)-[histone H3] + 3 S-adenosyl-L-methionine = N(6),N(6),N(6)-trimethyl-L-lysyl(79)-[histone H3] + 3 S-adenosyl-L-homocysteine
Not balanced or not checked.
Compounds:
- L-lysyl(79)-[histone H3] (MNXM1091110; rheaG:15549)
- S-adenosyl-L-methionine (MNXM1363767; chebi:59789), C15H23N6O5S, charge 1, SMILES C[S+](CC[C@H]([NH3+])C(=O)[O-])C[C@H]1O[C@@H](N2C=NC3=C2N=CN=C3N)[C@H](O)[C@@H]1O
- N(6),N(6),N(6)-trimethyl-L-lysyl(79)-[histone H3] (MNXM1091113; rheaG:15552)
- S-adenosyl-L-homocysteine (MNXM1102167; chebi:57856), C14H20N6O5S, charge 0, SMILES NC1=NC=NC2=C1N=CN2[C@@H]1O[C@H](CSCC[C@H]([NH3+])C(=O)[O-])[C@@H](O)[C@H]1O

The same reaction in each source database:
- Rhea: L-lysyl(79)-[histone H3] + 3 S-adenosyl-L-methionine = N(6),N(6),N(6)-trimethyl-L-lysyl(79)-[histone H3] + 3 S-adenosyl-L-homocysteine + 3 H(+)

Names: [histone H3]-lysine(79) N-trimethyltransferase
EC numbers: 2.1.1.360 ([histone H3]-lysine(79) N-trimethyltransferase)
Source identifiers: Rhea 60328
MetaNetX MNXR171488
